2 reactions in ModelSEED biochemistry, ordered through shared intermediates.

1. CMP-KDO + Lipid IV(A) => CMP + H+ + KDO-lipid IV(A)
  CMP-3-deoxy-D-manno-oct-2-ulosonate:lipid IVA 3-deoxy-D-manno-oct-2-ulosonate transferase, rxn03182; EC 2.4.99.12
2. ATP + KDO-lipid IV(A) <=> ADP + H+ + 4-O-Phospho-alpha-Kdo-(2->6)-lipid IVA
  ATP:(KDO)-lipid IVA 3-deoxy-alpha-D-manno-oct-2-ulopyranose 4-phosphotransferase, rxn16609; EC 2.7.1.166; dG'0 -4.9 +/- 0.4 kcal/mol (eQuilibrator)

The MetaCyc pathway above is Kdo transfer to lipid IVA II.
Classes: Kdo Transfer to Lipid IVA; Lipopolysaccharide Biosynthesis; Cell Structure Biosynthesis